A model of the role of TLR4 signaling pathways in regulating TNFA expression
Regulation of Lipopolysaccharide-Induced Translation of Tumor Necrosis Factor-Alpha by the Toll-Like Receptor 4 Adaptor Protein TRAM. Lijian Wang, et al. J Innate Immun. 2011 Aug;3(5):437-446. PMC3186711, F8

A model of the role of TLR4 signaling pathways in regulating TNF-α expression. Mal/MyD88-dependent signals are required for the transcriptional upregulation of the TNF-α gene. In addition to a minor contribution to transcription of the TNF-α gene (dashed arrow), signals transduced via the TRAM/TRIF pathway are involved in promoting the translation of the TNF-α mRNA, probably by activating the MK2 kinase and thus influencing regulatory proteins that interact with cis-acting elements in the 3′ UTR outside the minimal 34 nucleotide ARE.

Possible Homo sapiens genes, matched automatically to the figure's text: TLR4, MAL, MYD88, TNF
Possible Mus musculus genes, matched automatically to the figure's text: Tlr4, Mal, Myd88, Tnf, 106821731
